Regulation of cellular response to hypoxia enabled by trim25 Drer
GO-CAM causal activity model. Organism: Danio rerio.
Gene products: trim25

Activities:
1. activity of trim25 [mutant phenotype: PMID 42103230]
   is causally upstream of or within regulation of cellular response to hypoxia [mutant phenotype: PMID 42103230]